# PD 154740
Type: synthetic organic

Targets:
NK3 receptor [TACR3] (antagonist; pKi 7.4; human; PMID 7476898)
NK3 receptor [TACR3] (antagonist; pIC50 6.2-6.2; human; PMID 7476898)